One lipid class (a kind of Globoside), from SwissLipids.
SMILES: [C@@H]1([C@@H]([C@H]([C@@H]([C@H](O1)CO)O[C@H]2[C@@H]([C@H]([C@H]([C@H](O2)CO)O[C@@H]3[C@@H]([C@H]([C@H]([C@H](O3)CO)O)O)O)O)O)O)O)OC[C@@H]([C@@H](*)O)NC(=O)*

This is Globoside Gb3Cer.